Reaction: O2 + 2-Oxoglutarate + Gibberellin A20 <-> CO2 + Succinate + Gibberellin A1 (SABIO-RK)
Pathways: Biosynthesis of secondary metabolites; Diterpenoid biosynthesis; Metabolic pathways
KEGG Reaction: R03009
MetaNetX Reaction: MNXR147962
Rhea Reaction: 10105
MetaCyc Reaction: RXN1F-170

Arabidopsis thaliana: gibberellin 3beta-dioxygenase (EC 1.14.11.15), GA3OX1 (Q39103). Source: 16,17-dihydro gibberellin A5 competitively inhibits a recombinant Arabidopsis GA 3beta-hydroxylase encoded by the GA4 gene (PMID 15181202).
  - 2-Oxoglutarate + Gibberellin A20 + O2 => CO2 + Succinate + Gibberellin A1; cofactor Fe2+, L-Ascorbate; rate law Michaelis-Menten; recombinant; pH 7.5, 20 °C; concentration(Fe2+) 0.0001 M, Km(Gibberellin A20) 1e-05 M, concentration(L-Ascorbate) 0.005 M, Vmax 1.033e-06 mol s^-1 g^-1, concentration(unknown compound) 0.001 mg/ml, concentration(Gibberellin A20) 0 to 4e-05 M, concentration(2-Oxoglutarate) 0.005 M
  - 2-Oxoglutarate + O2 + Gibberellin A20 => CO2 + Gibberellin A1 + Succinate; inhibited by exo-16,17-dihydro Gibberellin A5; cofactor L-Ascorbate, Fe2+; rate law Competitive substrate inhibition; recombinant; pH 7.5, 20 °C; Ki(exo-16,17-dihydro Gibberellin A5) 7e-05 M, concentration(L-Ascorbate) 0.005 M, concentration(2-Oxoglutarate) 0.005 M, concentration(unknown compound) 0.001 mg/ml, concentration(exo-16,17-dihydro Gibberellin A5) 1e-06 to 0.0001 M, concentration(Gibberellin A20) 1e-05 M, concentration(Fe2+) 0.0001 M
Arabidopsis thaliana: gibberellin 3beta-dioxygenase (EC 1.14.11.15), GA3OX4 (Q9C971). Source: Purification and kinetic studies of recombinant gibberellin dioxygenases (PMID 16181493).
  - 2-Oxoglutarate + O2 + Gibberellin A20 => CO2 + Succinate + Gibberellin A1; tissue seed; cofactor Fe2+; rate law Michaelis-Menten; recombinant; pH 7.9, 30 °C; Km(Gibberellin A20) 8.5e-07 M, concentration(Gibberellin A20) 0 to 2e-06 M, concentration(unknown compound) 0.0005 mg/ml, Vmax 5.25e-05 katal g^-1, concentration(Fe2+) 0.0005 M
Arabidopsis thaliana: gibberellin 3beta-dioxygenase (EC 1.14.11.15), GA3OX2 (Q9ZT84). Source: Phytochrome regulation and differential expression of gibberellin 3beta-hydroxylase genes in germinating Arabidopsis seeds (PMID 9836749).
  - 2-Oxoglutarate + Gibberellin A20 + O2 => Succinate + CO2 + Gibberellin A1; tissue seedling; cofactor L-Ascorbate, Fe2+; rate law Michaelis-Menten; recombinant; pH 7.5, 30 °C; concentration(L-Ascorbate) 0.005 M, concentration(2-Oxoglutarate) 0.004 M, concentration(Fe2+) 0.0005 M, concentration(Gibberellin A20) 1.7e-06 to 4.56e-05 M, Km(Gibberellin A20) 1.3e-05 M
Pisum sativum: gibberellin 2beta-dioxygenase (EC 1.14.11.13), GA2OX1 (Q9SQ80). Source: Purification and kinetic studies of recombinant gibberellin dioxygenases (PMID 16181493).
  - 2-Oxoglutarate + O2 + Gibberellin A20 => Gibberellin A1 + Succinate + CO2; tissue seed; cofactor Fe2+; rate law Michaelis-Menten; recombinant; pH 7.9, 30 °C; Km(Gibberellin A20) 2.4e-08 M, concentration(Fe2+) 0.0005 M, concentration(unknown compound) 0.005 mg/ml, concentration(Gibberellin A20) 0 to 1e-07 M, Vmax 4.4e-09 katal g^-1
Pisum sativum: gibberellin 3beta-dioxygenase (EC 1.14.11.15), LE (O24648). Source: Mendel's dwarfing gene: cDNAs from the Le alleles and function of the expressed proteins (PMID 9238076).
  - O2 + Gibberellin A20 + 2-Oxoglutarate => Succinate + CO2 + Gibberellin A1; cofactor L-Ascorbate, Fe2+; rate law Michaelis-Menten; recombinant; pH 7.5, 30 °C; Vmax 1.667e-09 mol s^-1 g^-1, concentration(Fe2+) 0.0005 M, concentration(2-Oxoglutarate) 0.004 M, Km(Gibberellin A20) 1.3e-05 M, concentration(Gibberellin A20) 5e-07 to 1.7e-05 M, concentration(L-Ascorbate) 0.004 M, concentration(unknown compound) 1.92 mg/ml
Triticum aestivum: gibberellin 3beta-dioxygenase (EC 1.14.11.15), GA3ox2-1 (Q3I411). Source: Function and transcript analysis of gibberellin-biosynthetic enzymes in wheat (PMID 16160850).
  - Gibberellin A20 + O2 + 2-Oxoglutarate => CO2 + Gibberellin A1 + Succinate; rate law Michaelis-Menten; recombinant; pH 7.5; Km(Gibberellin A20) 2.024e-06 ± 1.22e-07 M, Vmax 2.767e-07 ± 2.667e-08 M s^-1